Uracil
Rattus norvegicus, Comparative Toxicogenomics Database, MeSH D014498

Uracil results in increased expression of protein:
- Aldh1a1, Cd44, Krt14 (PMID 33211169)

Effects on cell and tissue processes:
- Uracil results in increased mitotic cell cycle, in Urinary Bladder, Urothelium (PMID 33211169)
- Uracil results in increased mononuclear cell migration, in Urinary Bladder (PMID 33211169)
- [Saccharin affects nucleobase metabolic process] which results in decreased abundance of Uracil, in Plasma (PMID 35588986)
- [Benzo(a)pyrene affects uracil metabolic process] which results in increased abundance of Uracil, in Lung (PMID 36736873)
- [daidzein affects uracil metabolic process] which results in decreased abundance of Uracil, in Plasma (PMID 39954026)
- [Genistein affects uracil metabolic process] which results in decreased abundance of Uracil, in Plasma (PMID 39954026)
- [[Selenium deficiency co-treated with T-2 Toxin] affects uracil metabolic process] which results in decreased abundance of Uracil, in Heart (PMID 38796086)
